Data on one enzyme class from the literature (BRENDA) (part 6 of 26)
Reaction: [a protein]-tyrosine phosphate + H2O = [a protein]-tyrosine + phosphate
Inhibitors (-) in Homo sapiens: 4-(2,5-dimethyl-1H-pyrrol-1-yl)phthalic acid (18% residual activity at 0.1 mM; 54% residual activity at 0.1 mM; 78% residual activity at 0.1 mM; 80% residual activity at 0.1 mM) [Eswaran 2006b]; 5-acetylamino-2-(2,5-dimethyl-1H-pyrrol-1-yl) benzoic acid (45% residual activity at 0.1 mM; 46% residual activity at 0.1 mM; 82% residual activity at 0.1 mM; 94% residual activity at 0.1 mM) [Eswaran 2006b]; 6-fluoro-3a,4,5,9b-tetrahydro-3H-cyclopenta[c]quinoline-4-carboxylic acid (35% residual activity at 0.1 mM; 63% residual activity at 0.1 mM; 72% residual activity at 0.1 mM; 75% residual activity at 0.1 mM) [Eswaran 2006b]; 6-hydroxy-3a,4,5,9b-tetrahydro-3H-cyclopenta[c]quinoline-4-carboxylate (80% residual activity at 0.1 mM) [Eswaran 2006b]; 6-hydroxy-3a,4,5,9b-tetrahydro-3H-cyclopenta[c]quinoline-4-carboxylic acid (38% residual activity at 0.1 mM; 50% residual activity at 0.1 mM; 73% residual activity at 0.1 mM) [Eswaran 2006b]; 8-acetyl-3a,4,5,9b-tetrahydro-3H-cyclopenta[c]quinoline-4-carboxylic acid (48% residual activity at 0.1 mM; 66% residual activity at 0.1 mM; 81% residual activity at 0.1 mM; 83% residual activity at 0.1 mM) [Eswaran 2006b]; 8-bromo-3a,4,5,9b-tetrahydro-3H-cyclopenta[c]quinoline-4-carboxylic acid (33% residual activity at 0.1 mM; 41% residual activity at 0.1 mM; 8% residual activity at 0.1 mM; 90% residual activity at 0.1 mM) [Eswaran 2006b]; (7bS,9R,13bR,15R)-7-amino-9-(hydroxymethyl)-10,13-dioxo-2,3,3a,3b,4,5,6,7,7a,7b,9,10,13,13b-tetradecahydro-1H-6,8-methanobenzo[h]imidazo[1,2-a]pyrido[3,2-c][1,5]naphthyridine-15-carbonitrile (inhibits Cdc25B modestly) [Ferreira 2006]; (7bS,9R,13bR,15S)-7-amino-15-hydroxy-9-(hydroxymethyl)-2,3,3a,3b,4,5,6,7,7a,7b,9,13b-dodecahydro-1H-6,8-methanobenzo[h]imidazo[1,2-a]pyrido[3,2-c][1,5]naphthyridine-10,13-dione [Ferreira 2006]; ([2-bromo-4-(3-oxo-2,3-diphenylpropyl)phenyl](difluoro)methyl)phosphonic acid [Ferreira 2006]; 4-isoavenaciolide (potent irreversible inhibitor of VHR; potent irreversible inhibitor of VHR; potent irreversible inhibitor of VHR) [Ferreira 2006]; 4-methoxy-3-(5-methoxy-1-benzofuran-6-yl)-5-(4-methoxyphenyl)isoxazole [Ferreira 2006]; 4-methoxy-3-(5-methoxy-1-benzofuran-6-yl)-5-phenylisoxazole [Ferreira 2006]; 5-(2-fluoro-5-((1E)-3-[3-hydroxy-2-(methoxycarbonyl)phenoxy]prop-1-en-1-yl)phenyl)isoxazole-3-carboxylic acid [Ferreira 2006]; dysidiolide (inhibits Cdc25A) [Ferreira 2006]; ethyl-3,4-dephostatin [Ferreira 2006]; hexadecanoyl-5-hydroxymethyl tetronic acid (potent irreversible inhibitor of VHR; potent irreversible inhibitor of VHR; potent irreversible inhibitor of VHR) [Ferreira 2006]
Inhibitors (-) in Homo sapiens: kanjone [Ferreira 2006]; karanjin [Ferreira 2006]; menadione (inhibits Cdc25B irreversibly) [Ferreira 2006]; methyl 2-[4-[(4-[[ethoxy(oxo)acetyl][2-(methoxycarbonyl)phenyl]amino]-3-ethylphenylalanyl)amino]butoxy]-6-hydroxybenzoate [Ferreira 2006]; nocardione A (inhibits Cdc25B) [Ferreira 2006]; nocardione B (inhibits Cdc25B) [Ferreira 2006]; Sodium vanadate [Ferreira 2006]; stevastelin (inhibits VHR; inhibits VHR; inhibits VHR) [Ferreira 2006]; sulfircin (inhibits Cdc25A) [Ferreira 2006]; vanadate [Ferreira 2006, Ahn 2008]; [(4-[(4E)-2-(1H-benzotriazol-1-yl)-2-[4-(methoxycarbonyl)phenyl]-5-phenylpent-4-en-1-yl]phenyl)(difluoro)methyl]phosphonic acid [Ferreira 2006]; 3-methyl-2-butenal (95% remaining activity at 0.5 mM) [Seiner 2007]; acetaldehyde (more than 95% remaining activity at 0.5 mM) [Seiner 2007]; acrolein (4% remaining activity at 0.5 mM, potent irreversible time-dependent inhibitor, addition of 1 mM vanadate slows inactivation of PTP1B by 0.5 mM acrolein) [Seiner 2007]; crotonaldehyde (85% remaining activity at 0.5 mM) [Seiner 2007]; Glyoxal (93% remaining activity at 0.5 mM) [Seiner 2007]; the presence of the superoxide- and hydrogen peroxide-destroying enzymes superoxide dismutase and catalase has no effect on the rate of the inactivation reaction [Seiner 2007]; propanal (93% remaining activity at 0.5 mM) [Seiner 2007]; (2R)-2-benzyl-3-[2,6-dibromo-4-(6-bromo-5a,11a-dihydrobenzo[b]naphtho[2,3-d]furan-11-yl)phenyl]propanoic acid [Lavecchia 2006]; (E)-N-(4,5-diphenyl-1,3-thiazol-2-yl)-2-naphthalen-2-ylethenesulfonamide [Lavecchia 2006]; (E)-N-[4-(4-chlorophenyl)-5-propyl-1,3-thiazol-2-yl]-2-(3,4-dichlorophenyl)ethenesulfonamide [Lavecchia 2006]; 2,5-dihydroxy-3-[7-(2-methylbenzyl)-1H-indol-3-yl]cyclohexa-2,5-diene-1,4-dione [Lavecchia 2006]; 2,5-dihydroxy-3-[7-(3-methylbut-2-en-1-yl)-1H-indol-3-yl]cyclohexa-2,5-diene-1,4-dione [Lavecchia 2006]; 4-oxo-8-(phenylsulfanyl)-1,4-dihydro-1,7-naphthyridine-3-carboxylic acid [Lavecchia 2006]; 6-chloro-7-(2,3-dihydro-1H-inden-1-ylamino)quinoline-5,8-dione [Lavecchia 2006]; 6-chloro-7-[(2-morpholin-4-ylethyl)amino]quinoline-5,8-dione [Lavecchia 2006]; 7-chloro-6-[(2-morpholin-4-ylethyl)amino]quinoline-5,8-dione [Lavecchia 2006]; methyl 5-amino-6-(7-amino-6-methoxy-5,8-dioxo-5,8-dihydroquinolin-2-yl)-4-(2-hydroxy-3,4-dimethoxyphenyl)-3-methylpyridine-2-carboxylate [Lavecchia 2006]; N-(1,4-dioxo-1,4-dihydronaphthalen-2-yl)-N-(4-methylphenyl)acetamide [Lavecchia 2006]; N-(3-[(4-chlorophenyl)sulfanyl]-1,4-dioxo-1,4-dihydronaphthalen-2-yl)acetamide [Lavecchia 2006]
Inhibitors (-) in Homo sapiens: N-[5-(dimethylamino)-2-hydroxy-3-methoxybenzyl]-N-methyl-2-(4-nitrophenyl)ethanaminium [Lavecchia 2006]; Na3VO4 [Nascimento 2006]; potassium bisperoxo(1,10-phenanthroline)oxovanadate [Nascimento 2006]; small t antigen (small t antigen of DNA tumor virus SV40 inhibits the phosphatase activity of the PP2A core enzyme) [Chen 2007]; 6-hydroxy-3-[1-[4-(naphthalen-1-ylamino)-4-oxobutyl]-1H-1,2,3-triazol-4-yl]-2-phenyl-1-benzofuran-5-carboxylic acid [Yu 2007]; fluorescein arsenical hairpin binder (fluorescein arsenical hairpin binder does not inhibit any wild type PTP, but insertion of a fluorescein arsenical hairpin binder-binding peptide (CCPGCC) at a conserved position in the PTP catalytic-domain's WPD loop confers fluorescein arsenical hairpin binder sensitivity upon divergent PTPs) [Zhang 2008a]; 28-(10-decanoic)-oleanolic acid [Zhang 2008b]; 28-(12-dodecanoic)-oleanolic acid [Zhang 2008b]; 28-(2-acetic)-oleanolic acid [Zhang 2008b]; 28-(4-butyric)-oleanolic acid [Zhang 2008b]; 28-(6-hexanoic)-oleanolic acid [Zhang 2008b]; 28-(8-octanoic)-oleanolic acid [Zhang 2008b]; 28-(glycine)-oleanolic acid amide [Zhang 2008b]; 28-(L-glutamic acid)-oleanolic acid amide [Zhang 2008b]; 28-(L-phenylalanine)-oleanolic acid amide [Zhang 2008b]; 28-(p-carboxyphenyl)-oleanolic acid amide [Zhang 2008b]; 28-[4-butyric((R)-1-carboxy-phenylethyl)-amide]-DELTA12-oleanene [Zhang 2008b]; 28-[4-butyric((S)-1-carboxy-3-indole-ethyl)-amide]-DELTA12-oleanene [Zhang 2008b]; 28-[4-butyric((S)-1-carboxy-5-imidazole-ethyl)-amide]-DELTA12-oleanene [Zhang 2008b]; 28-[4-butyric((S)-1-carboxy-methylthioethyl)-amide]-DELTA12-oleanene [Zhang 2008b]; 28-[4-butyric((S)-1-carboxy-phenylethyl)-amide]-DELTA12-oleanene [Zhang 2008b]; 28-[4-butyric(1-carboxy-2,3-dimethoxyphenylethyl)-amide]-DELTA12-oleanene [Zhang 2008b]; 28-[4-butyric(1-carboxy-3,4-dimethoxyphenylethyl)-amide]-DELTA12-oleanene [Zhang 2008b]; 28-[4-butyric(1-carboxy-3,4-oxymethyleneoxyphenylethyl)-amide]-DELTA12-oleanene [Zhang 2008b]; 28-[4-butyric(1-carboxy-3,5-dimethoxyphenylethyl)-amide]-DELTA12-oleanene [Zhang 2008b]; 28-[4-butyric(1-carboxy-m-chlorophenylethyl)-amide]-DELTA12-oleanene [Zhang 2008b]; 28-[4-butyric(1-carboxy-m-methoxyphenylethyl)-amide]-DELTA12-oleanene [Zhang 2008b]; 28-[4-butyric(1-carboxy-o-chlorophenylethyl)-amide]-DELTA12-oleanene [Zhang 2008b]; 28-[4-butyric(1-carboxy-o-methoxyphenylethyl)-amide]-DELTA12-oleanene [Zhang 2008b]; 28-[4-butyric(1-carboxy-o-methylphenylethyl)-amide]-DELTA12-oleanene [Zhang 2008b]
Inhibitors (-) in Homo sapiens: 28-[4-butyric(1-carboxy-p-chlorophenylethyl)-amide]-DELTA12-oleanene [Zhang 2008b]; 28-[4-butyric(1-carboxy-p-fluorophenylethyl)-amide]-DELTA12-oleanene [Zhang 2008b]; 28-[4-butyric(1-carboxy-p-methoxyphenylethyl)-amide]-DELTA12-oleanene [Zhang 2008b]; 28-[4-butyric(1-carboxy-p-methylphenylethyl)-amide]-DELTA12-oleanene [Zhang 2008b]; 28-[4-butyric(1-carboxy-p-nitrophenylethyl)-amide]-DELTA12-oleanene [Zhang 2008b]; 3-(2,2'-dimethyl-carboxypropanoyloxy)-oleanolic acid [Zhang 2008b]; 3-(2-carboxy-benzyloxy)-oleanolic acid [Zhang 2008b]; 3-(2-carboxybenzoyloxy)-oleanolic acid [Zhang 2008b]; 3-(3-carboxy-benzyloxy)-oleanolic acid [Zhang 2008b]; 3-(4-carboxy-benzyloxy)-28-[4-butyric((s)-1-carboxyphenylethyl)-amide]-DELTA12-oleanene [Zhang 2008b]; 3-(4-carboxy-benzyloxy)-oleanolic acid [Zhang 2008b]; 3-benzyloxy-oleanolic acid [Zhang 2008b]; 3-carboxypropanoyloxy-oleanolic acid [Zhang 2008b]; 3-dehydroxy-oleanolic acid [Zhang 2008b]; 3-ethyl oxalyl-oleanolic acid [Zhang 2008b]; 3-methylene-oleanolic acid [Zhang 2008b]; 3-oxalyl-oleanolic acid [Zhang 2008b]; 3-oxo-oleanolic acid [Zhang 2008b]; 3alpha-oleanolic acid [Zhang 2008b]; 4,4'-[benzene-1,4-diylbis(methanediyloxy)]dibenzoic acid [Zhang 2008b]; benzyl oleanolic acid amide [Zhang 2008b]; benzyl oleanolic acid ester [Zhang 2008b]; methyl oleanolic acid amide [Zhang 2008b]; methyl oleanolic acid ester [Zhang 2008b]; oleanolic acid [Zhang 2008b, Thuong 2008, He 2012, Abdjul 2018]; oleanolic acid amide [Zhang 2008b]; oleanolic alcohol [Zhang 2008b]; 2-carboperoxybenzoate (complete inhibition at 150 mM) [Bhattacharya 2008]; 2-hydroperoxytetrahydrofuran (inactivation by 2-hydroperoxytetrahydrofuran (0.05 mM, 10 min) is reversed upon reaction of the enzyme with dithiothreitol (54% return of activity, following treatment with 100 mM dthiothreitol for 1 h)) [Bhattacharya 2008]; 3-chlorobenzenecarboperoxoic acid (complete inhibition at 150 mM) [Bhattacharya 2008]; tert-butyl hydroperoxide cumene hydroperoxide do not inactivate PTP1B, 150 nM H2O2 has no measurable effect on enzyme activity [Bhattacharya 2008]; peracetic acid (a potent, time-dependent inactivator of the catalytic subunit of PTP1B, treatment of the enzyme with 0.015 mM for 15 sec inactivates 88% of the enzyme, inactivation of PTP1B by peracetic acid can be reversed by treatment of the enzyme with thiols) [Bhattacharya 2008]; PO43- (treatment of the enzyme with 0.05 mM PO43- for 15 sec inactivates 49% of the enzyme) [Bhattacharya 2008]
Inhibitors (-) in Homo sapiens: CinnGel 2ME (30.2% inhibition at 0.02 mM) [Kakazu 2008]; Phenylarsine oxide (55.8% inhibition at 0.01 mM) [Kakazu 2008]; potassium bisperoxo(1,10-phenanthroline)oxovanadate (complete inhibition at 0.01 mM) [Kakazu 2008]; sodium orthovanadate (17.5% inhibition at 1 mM) [Kakazu 2008]; (Z)-2-(2-(5-(N-(4-chloro-3-(trifluoromethyl)benzyl)sulfamoyl)-2-oxoindolin-3-ylidene)hydrazinyl)benzoic acid [Lawrence 2008]; (Z)-3-(2-(2-carboxyphenyl)hydrazono)-2-oxoindoline-5-carboxylic acid [Lawrence 2008]; (Z)-3-(2-(2-nitrophenyl)hydrazono)-2-oxoindoline-5-sulfonic acid (NSC-117199) [Lawrence 2008]; (Z)-3-(2-(3-carboxyphenyl)hydrazono)-2-oxoindoline-5-carboxylic acid [Lawrence 2008]; (Z)-3-(2-(5-(4-chlorobenzylcarbamoyl)-2-oxoindolin-3-ylidene)-hydrazinyl)benzoic acid [Lawrence 2008]; (Z)-3-(2-(5-(N-(2,4-dichlorophenethyl)sulfamoyl)-2-oxoindolin-3-ylidene)hydrazinyl)benzoic acid [Lawrence 2008]; (Z)-3-(2-(5-(N-(2-chlorobenzyl)sulfamoyl)-2-oxoindolin-3-ylidene)hydrazinyl)benzoic acid [Lawrence 2008]; (Z)-3-(2-(5-(N-(3-chloro-4-fluorobenzyl)sulfamoyl)-2-oxoindolin-3-ylidene)hydrazinyl)benzoic acid [Lawrence 2008]; (Z)-3-(2-(5-(N-(3-chlorobenzyl)sulfamoyl)-2-oxoindolin-3-ylidene)hydrazinyl)benzoic acid [Lawrence 2008]; (Z)-3-(2-(5-(N-(4-chloro-3-(trifluoromethyl)benzyl)sulfamoyl)-2-oxoindolin-3-ylidene)hydrazinyl)benzoic acid [Lawrence 2008]; (Z)-3-(2-(5-(N-(4-chlorobenzyl)sulfamoyl)-2-oxoindolin-3-ylidene)hydrazinyl)benzoic acid [Lawrence 2008]; (Z)-3-(2-(5-(N-(4-fluorobenzyl)sulfamoyl)-2-oxoindolin-3-ylidene)hydrazinyl)benzoic acid [Lawrence 2008]; (Z)-3-(2-(5-(N-(4-methylbenzyl)sulfamoyl)-2-oxoindolin-3-ylidene)hydrazinyl)benzoic acid [Lawrence 2008]; (Z)-4-(2-(5-(N-(2-chlorobenzyl)sulfamoyl)-2-oxoindolin-3-ylidene)hydrazinyl)benzoic acid [Lawrence 2008]; (Z)-4-(2-(5-(N-(4-chloro-3-(trifluoromethyl)benzyl)sulfamoyl)-2-oxoindolin-3-ylidene)hydrazinyl)benzoic acid [Lawrence 2008]; (Z)-4-(2-(5-(N-(4-chlorobenzyl)sulfamoyl)-2-oxoindolin-3-ylidene)hydrazinyl)benzoic acid [Lawrence 2008]; (Z)-4-(2-(5-(N-(4-fluorobenzyl)sulfamoyl)-2-oxoindolin-3-ylidene)hydrazinyl)benzoic acid [Lawrence 2008]; (Z)-4-(2-(5-(N-benzylsulfamoyl)-2-oxoindolin-3-ylidene)hydrazinyl) benzoic acid [Lawrence 2008]; 3-[(2-nitrophenyl)hydrazono]-2-oxo-2,3-dihydro-1H-indole-5-sulfonamide [Lawrence 2008]; 3-[(2-nitrophenyl)hydrazono]-2-oxo-2,3-dihydro-1H-indole-5-sulfonic acid 4-chlorobenzylamide [Lawrence 2008]; 3-[N'-(5-isopropylsulfamoyl-2-oxo-1,2-dihydroindol-3-ylidene)-hydrazino]benzoic acid [Lawrence 2008]
Inhibitors (-) in Homo sapiens: 4-[N'-(5-isopropylsulfamoyl-2-oxo-1,2-dihydroindol-3-ylidene)-hydrazino]benzoic acid [Lawrence 2008]; N,N'-[benzene-1,4-diylbis(propane-2,2-diylbenzene-4,1-diyl)]bis(1,1,1-trifluoromethanesulfonamide) [Lawrence 2008]; N-([4-[difluoro(phosphono)methyl]phenyl]acetyl)-a-aspartyl-4-[difluoro(phosphono)methyl]phenylalaninamide [Lawrence 2008]; NAT6-297775 [Lawrence 2008]; NSC-87877 (potent Shp2 and Shp1 inhibitor) [Lawrence 2008]; 19alpha,24-dihydroxyurs-12-en-3-on-28-oic acid [Thuong 2008]; 24-hydroxyursolic acid [Thuong 2008]; 3alpha,24,29-trihydroxyolean-12-en-28-oic acid, 3alpha,19alpha-dihydroxyurs-12,20(30)-dien-24,28-dioic acid, and 3alpha,19alpha-dihydroxyurs-12-en-24,28-dioic acid show very weak inhibitory effect towards PTP1B [Thuong 2008]; oleanonic acid [Thuong 2008]; pomolic acid [Thuong 2008]; RK-682 [Thuong 2008, Kwon 2008, Na 2009]; rotungenic acid [Thuong 2008]; spathodic acid [Thuong 2008]; ursolic acid [Thuong 2008, Seo 2009a, Yoon 2009, Seo 2009b, Dao 2009, Liu 2011, Wang 2014, Uddin 2014]; uvaol [Thuong 2008]; mpV(pic) (potent and selective PTP inhibitor, inhibits SPH-1 in a dose-dependent manner) [Allsup 2008]; sodium pervanadate (broad-acting tyrosine phosphatase inhibitor) [Kunnumakkara 2009]; CinnGel 2ME (the free cinnamic acid component of CinnGEL 2Me inhibits PTP1B) [Ishino 2008]; betulinic acid (95.1% PTP1B inhibitory activity with 0.0007 mg/ml) [Choi 2009]; betulinic acid methyl ester (89.4% PTP1B inhibitory activity with 0.00093 mg/ml) [Choi 2009]; dehydrocostuslactone (86.2% PTP1B inhibitory activity with 0.00651 mg/ml) [Choi 2009]; mokko lactone (93.1% PTP1B inhibitory activity with 0.00141 mg/ml) [Choi 2009]; not inhibited by costunolide, 11beta,13-dihydrocostunolide, reynosin, 1beta-hydroxy arbusculin A, santamarine, alpha-costol, beta-sitosterol, aplotaxene, and alpha-amyrin stearate [Choi 2009]; RK-682 (98.5% PTP1B inhibitory activity with 0.0012 mg/ml) [Choi 2009]; ursolic acid (99% PTP1B inhibitory activity with 0.0007 mg/ml) [Choi 2009]; 3beta-acetoxy-17beta-hydroxy-28-norolean-12-ene [Kwon 2008]; 3beta-acetoxy-28-hydroxyolean-12-ene [Kwon 2008]; 3beta-acetoxyolean-12-en-28-acid [Kwon 2008]; 3beta-acetoxyolean-12-en-28-aldehyde [Kwon 2008]; 3beta-hydroxyolean-12-en-28-oic acid [Kwon 2008]; glycyrrhetic acid [Kwon 2008]; stigmasterol [Kwon 2008]; taraxerol [Kwon 2008]; orthovanadate [Hellmuth 2008, Chen 2015]; phenylhydrazonopyrazolone sulfonate 1 (potent, active site-directed small molecule inhibitor which is specific for Shp2 over the closely related tyrosine phosphatases Shp1 and PTP1B) [Hellmuth 2008]
Inhibitors (-) in Homo sapiens: phenylhydrazonopyrazolone sulfonate 4 (the most potent inhibitor of Shp2 which shows a specificity profile similar to phenylhydrazonopyrazolone sulfonate 1) [Hellmuth 2008]; suramin [Hellmuth 2008]; FlAsH (the small molecule biarsenical fluorescein derivative, FlAsH, is no inhibitor of the wild-type enzyme but of the engineered WPD insertion mutant enzyme that displays FlAsH-binding cysteine residues. Inhibition of the FlAsH-sensitized TCPTP mutants is rapid and specific, and strong FlAsH sensitivity is observed in mutants that contain as few as two cysteine point mutations in their engineered WPD loops, minimization of FlAsH-binding determinants, overview) [Zhang 2008c]; no inhibition by EDTA at 1 mM [Zhang 2008c]; Berberine (binding structure, molecular modeling, overview) [Bustanji 2009]; structure derivatives, derived from papaverine, e.g. Pnu177496, in docking simulations, simulated molecular docking method, overview [Bustanji 2009]; papaverine (binding structure, molecular modeling, overview) [Bustanji 2009]; 1-(2,6-dihydroxy-4-methoxy-3-methylphenyl)ethanone (isolated from a methanol extract of the Antarctic lichen Stereocaulon alpinum) [Seo 2009a]; 3-butyl-7-(2,4-dihydroxy-6-pentylphenoxy)-3,5-dimethoxy-2-benzofuran-1(3H)-one (a pseudodepsidone-type compound, isolated from a methanol extract of the Antarctic lichen Stereocaulon alpinum) [Seo 2009a]; 3-hydroxy-4-(methoxycarbonyl)-2,5-dimethylphenyl 3-acetyl-2,4-dihydroxy-6-methylbenzoate (isolated from a methanol extract of the Antarctic lichen Stereocaulon alpinum) [Seo 2009a]; 3-[(1-butyl-1,6-dimethoxy-3-oxo-1,3-dihydro-2-benzofuran-4-yl)oxy]-4,6-dihydroxy-2-pentylbenzoic acid (a pseudodepsidone-type compound, isolated from a methanol extract of the Antarctic lichen Stereocaulon alpinum) [Seo 2009a]; 8-hydroxy-3-methoxy-11-oxo-1-pentanoyl-6-pentyl-11H-dibenzo[b,e][1,4]dioxepine-7-carboxylic acid (isolated from a methanol extract of the Antarctic lichen Stereocaulon alpinum) [Seo 2009a]; lobaric acid (a depsidone-type compound, isolated from a methanol extract of the Antarctic lichen Stereocaulon alpinum) [Seo 2009a]; methyl 2,4-dihydroxy-6-methylbenzoate (isolated from a methanol extract of the Antarctic lichen Stereocaulon alpinum) [Seo 2009a]; methyl 3,8-dimethoxy-11-oxo-1-pentanoyl-6-pentyl-11H-dibenzo[b,e][1,4]dioxepine-7-carboxylate (isolated from a methanol extract of the Antarctic lichen Stereocaulon alpinum) [Seo 2009a]; methyl 3-formyl-2,4-dihydroxy-6-methylbenzoate (isolated from a methanol extract of the Antarctic lichen Stereocaulon alpinum) [Seo 2009a]
Inhibitors (-) in Homo sapiens: methyl 8-hydroxy-3-methoxy-11-oxo-1-pentanoyl-6-pentyl-11H-dibenzo[b,e][1,4]dioxepine-7-carboxylate (isolated from a methanol extract of the Antarctic lichen Stereocaulon alpinum) [Seo 2009a]; (2E)-1-(2,4-dihydroxyphenyl)-3-(4-hydroxyphenyl)prop-2-en-1-one (isolated from the CH2Cl2 extract of Glycyrrhiza inflata) [Yoon 2009]; (2E)-3-(4-hydroxy-2-methoxyphenyl)-1-(4-hydroxyphenyl)prop-2-en-1-one (isolated from the CH2Cl2 extract of Glycyrrhiza inflata) [Yoon 2009]; (2E)-3-[2,4-dimethoxy-5-(2-methylbut-3-en-2-yl)phenyl]-1-(4-hydroxyphenyl)prop-2-en-1-one (a semisynthetic licochalcone A derivative) [Yoon 2009]; (2E)-3-[2,4-dimethoxy-5-(2-methylbut-3-en-2-yl)phenyl]-1-(4-methoxyphenyl)prop-2-en-1-one (a semisynthetic licochalcone A derivative) [Yoon 2009]; (2E)-3-[4-hydroxy-2-methoxy-3-(3-methylbut-2-en-1-yl)phenyl]-1-(4-hydroxyphenyl)prop-2-en-1-one (isolated from the CH2Cl2 extract of Glycyrrhiza inflata) [Yoon 2009]; (2E)-3-[4-hydroxy-2-methoxy-5-(2-methylbut-3-en-2-yl)phenyl]-1-(4-hydroxyphenyl)prop-2-en-1-one (isolated from the CH2Cl2 extract of Glycyrrhiza inflata) [Yoon 2009]; (2E)-3-[4-hydroxy-2-methoxy-5-(2-methylbut-3-en-2-yl)phenyl]-1-(4-methoxyphenyl)prop-2-en-1-one (a semisynthetic licochalcone A derivative) [Yoon 2009]; (2E)-3-[4-hydroxy-2-methoxy-5-(3-methylbut-3-en-2-yl)phenyl]-1-(4-hydroxyphenyl)prop-2-en-1-one (isolated from the CH2Cl2 extract of Glycyrrhiza inflata) [Yoon 2009]; 4-[(1E)-3-(4-hydroxyphenyl)-3-oxoprop-1-en-1-yl]-5-methoxy-2-(2-methylbut-3-en-2-yl)phenyl acetate (a semisynthetic licochalcone A derivative) [Yoon 2009]; 4-[(2E)-3-[2,4-dimethoxy-5-(2-methylbut-3-en-2-yl)phenyl]prop-2-enoyl]phenyl acetate (a semisynthetic licochalcone A derivative) [Yoon 2009]; 4-[(2E)-3-[4-(acetyloxy)-2-methoxy-5-(2-methylbut-3-en-2-yl)phenyl]prop-2-enoyl]phenyl acetate (a semisynthetic licochalcone A derivative) [Yoon 2009]; 4-[(2E)-3-[4-hydroxy-2-methoxy-5-(2-methylbut-3-en-2-yl)phenyl]prop-2-enoyl]phenyl acetate (a semisynthetic licochalcone A derivative) [Yoon 2009]; 5-methoxy-4-[(1E)-3-(4-methoxyphenyl)-3-oxoprop-1-en-1-yl]-2-(2-methylbut-3-en-2-yl)phenyl acetate (a semisynthetic licochalcone A derivative) [Yoon 2009]; 7-hydroxy-2-(4-hydroxyphenyl)-2,3-dihydro-4H-chromen-4-one (isolated from the CH2Cl2 extract of Glycyrrhiza inflata) [Yoon 2009]; 2,4-dihydroxy-6-methylbenzoic acid (45% inhibition of PTPB1 at 0.178 mM) [Seo 2009b]; 3-hydroxy-4-(methoxycarbonyl)-5-methylphenyl 4-(beta-D-galactopyranosyloxy)-2-hydroxy-6-pentadecylbenzoate [Seo 2009b]
Inhibitors (-) in Homo sapiens: 4-(beta-D-galactopyranosyloxy)-2-hydroxy-6-pentadecylbenzoic acid [Seo 2009b]; 4-[(2,4-dihydroxy-6-pentadecylbenzoyl)oxy]-2-hydroxy-6-methylbenzoic acid [Seo 2009b]; aquastatin A (derived from marine fungus Cosmospora sp. SF-5060, competitive inhibition) [Seo 2009b]; (2alpha,3alpha)-2,3-dihydroxyolean-12-en-28-oic acid [Qiu 2009]; (2beta,3beta)-2,3-dihydroxyolean-12-en-28-oic acid [Qiu 2009]; (4aS,6aS,6bR,13aR)-10-acetyl-2,2,6a,6b,9,9,13a-heptamethyl-1,2,3,4,5,6,6a,6b,7,8,8a,9,10,13,13a,13b,14,15b-octadecahydro-4aH-chryseno[1,2-f]indazole-4a-carboxylic acid [Qiu 2009]; (4aS,6aS,6bR,13aR)-10-hexanoyl-2,2,6a,6b,9,9,13a-heptamethyl-1,2,3,4,5,6,6a,6b,7,8,8a,9,10,13,13a,13b,14,15b-octadecahydro-4aH-chryseno[1,2-f]indazole-4a-carboxylic acid [Qiu 2009]; (4aS,6aS,6bR,13aR)-11-amino-2,2,6a,6b,9,9,13a-heptamethyl-1,3,4,5,6,6a,6b,7,8,8a,9,13,13a,13b,14,15b-hexadecahydropiceno[3,2-d][1,3]thiazole-4a(2H)-carboxylic acid [Qiu 2009]; (4aS,6aS,6bR,13aR)-2,2,6a,6b,9,9,13a-heptamethyl-1,2,3,4,5,6,6a,6b,7,8,8a,9,10,13,13a,13b,14,15b-octadecahydro-4aH-chryseno[1,2-f]indazole-4a-carboxylic acid [Qiu 2009]; (4aS,6aS,6bR,13aR)-2,2,6a,6b,9,9,13a-heptamethyl-1,3,4,5,6,6a,6b,7,8,8a,9,13,13a,13b,14,15b-hexadecahydropiceno[2,3-d][1,2]oxazole-4a(2H)-carboxylic acid [Qiu 2009]; (4aS,6aS,6bR,13aR)-2,2,6a,6b,9,9,13a-heptamethyl-10-(pyridin-3-ylcarbonyl)-1,2,3,4,5,6,6a,6b,7,8,8a,9,10,13,13a,13b,14,15b-octadecahydro-4aH-chryseno[1,2-f]indazole-4a-carboxylic acid [Qiu 2009]; (4aS,6aS,6bR,13aR)-2,2,6a,6b,9,9,13a-heptamethyl-10-(pyridin-4-ylcarbonyl)-1,2,3,4,5,6,6a,6b,7,8,8a,9,10,13,13a,13b,14,15b-octadecahydro-4aH-chryseno[1,2-f]indazole-4a-carboxylic acid [Qiu 2009]; (4aS,6aS,6bR,13aR)-2,2,6a,6b,9,9,13a-heptamethyl-10-phenyl-1,2,3,4,5,6,6a,6b,7,8,8a,9,10,13,13a,13b,14,15b-octadecahydro-4aH-chryseno[1,2-f]indazole-4a-carboxylic acid [Qiu 2009]; (4aS,6aS,6bR,14aR)-11-amino-2,2,6a,6b,9,9,14a-heptamethyl-1,3,4,5,6,6a,6b,7,8,8a,9,14,14a,14b,15,16b-hexadecahydrochryseno[1,2-g]quinazoline-4a(2H)-carboxylic acid [Qiu 2009]; (4aS,6aS,6bR,14aR)-2,2,6a,6b,9,9,11,14a-octamethyl-1,3,4,5,6,6a,6b,7,8,8a,9,14,14a,14b,15,16b-hexadecahydrochryseno[1,2-g]quinazoline-4a(2H)-carboxylic acid [Qiu 2009]; (4aS,6aS,6bR,14aR)-2,2,6a,6b,9,9,14a-heptamethyl-1,3,4,5,6,6a,6b,7,8,8a,9,14,14a,14b,15,16b-hexadecahydrochryseno[1,2-g]quinazoline-4a(2H)-carboxylic acid [Qiu 2009]; (4aS,6aS,6bR,14aR)-2,2,6a,6b,9,9,14a-heptamethyl-1,3,4,5,6,6a,6b,7,8,8a,9,14,14a,14b,15,16b-hexadecahydrochryseno[1,2-g]quinoxaline-4a(2H)-carboxylic acid [Qiu 2009]
Inhibitors (-) in Homo sapiens: (4aS,6aS,6bR,14aR)-2,2,6a,6b,9,9,14a-heptamethyl-11-(methylamino)-1,3,4,5,6,6a,6b,7,8,8a,9,14,14a,14b,15,16b-hexadecahydrochryseno[1,2-g]quinazoline-4a(2H)-carboxylic acid [Qiu 2009]; (4aS,6aS,6bR,15aR)-2,2,6a,6b,9,9,15a-heptamethyl-1,2,3,4,5,6,6a,6b,7,8,8a,9,10,15,15a,15b,16,17b-octadecahydro-4aH-chryseno[2,1-b]carbazole-4a-carboxylic acid [Qiu 2009]; (4aS,6aS,6bR,16aR)-2,2,6a,6b,9,9,16a-heptamethyl-1,3,4,5,6,6a,6b,7,8,8a,9,16,16a,16b,17,18b-hexadecahydrochryseno[1,2-b]phenazine-4a(2H)-carboxylic acid [Qiu 2009]; 2beta,3beta-2,3-dihydroxyolean-12-en-28-oic acid [Qiu 2009]; maslinic acid (poor inhibition by the isomers 3-epi-maslinic acid and augustic acid) [Qiu 2009]; inhibitor synthesis, inhibitor selectivity for PTP1B over TCPTP, overview [Qiu 2009]; (4aS,6aS,6bR,14aR)-2,2,6a,6b,9,9,14a-heptamethyl-1,3,4,5,6,6a,6b,7,8,8a,9,14,14a,14b,15,16b-hexadecahydrochryseno[1,2-g]quinazoline-4a(2H)-carboxylic acid (no inhibition of LMW-PTP isozymes, but 20% inhibition of PTP-B1 at 0.02 mM) [Forghieri 2009]; 2',4'-dihydroxy-1,1'-biphenyl [Forghieri 2009]; 2-(4-hydroxyphenyl)-3-[(3,4-dihydroxy-1,1'-biphenyl-4-yl)methyl]-4H-1-benzopyran-4-one [Forghieri 2009]; 2-(4-hydroxyphenyl)-3-[(4-carboxy-3-hydroxy-1,1'-biphenyl-4-yl)methyl]-4H-1-benzopyran-4-one [Forghieri 2009]; 3',4'-dihydroxy-1,1'-biphenyl (no inhibition of LMW-PTP isozymes, but 5% inhibition of PTP-B1 at 0.02 mM) [Forghieri 2009]; 3-(biphenyl-4-ylmethyl)-6-hydroxy-2-(4-hydroxybenzyl)-4H-chromen-4-one [Forghieri 2009]; 3-benzyl-7-hydroxy-2-(4-hydroxybenzyl)-4H-chromen-4-one (10% inhibition of LMW-PTP isozymes 1 and 2,no inhibition of PTP-B1, at 0.015 mM) [Forghieri 2009]; 4'-carboxy-3'-hydroxy-1,1'-biphenyl (no inhibition of LMW-PTP isozymes, but 10% inhibition of PTP-B1 at 0.02 mM) [Forghieri 2009]; 4'-[(2-butyl-1-benzofuran-3-yl)methyl]biphenyl-4-ol [Forghieri 2009]; 4'-[2-(4-hydroxybutyl)-1-benzofuran-3-yl]biphenyl-4-ol [Forghieri 2009]; 6,7-dihydroxy-2-(4-hydroxyphenyl)-3-[(1,1-biphenyl-4-yl)methyl]-4H-1-benzopyran-4-one [Forghieri 2009]; 6-hydroxy-2-(4-hydroxybenzyl)-3-[(1,1-biphenyl-4-yl)methyl]-4H-1-benzopyran-4-one (20% inhibition of PTP-B1 at 0.015 mM) [Forghieri 2009]; 7-hydroxy-2-(4'-hydroxyphenyl)-3-[(1,1'-biphenyl-4-yl)methyl]-4H-1-benzopyran-4-one [Forghieri 2009]; 7-hydroxy-2-(4'-hydroxyphenyl)-3-[(3'',4''-dihydroxy-1,1'-biphenyl-4-yl)methyl]-4H-1-benzopyran-4-one [Forghieri 2009]; 7-hydroxy-2-(4'-hydroxyphenyl)-3-[(3''-carboxy-1,1'-biphenyl-4-yl)methyl]-4H-1-benzopyran-4-one [Forghieri 2009]
Inhibitors (-) in Homo sapiens: 7-hydroxy-2-(4'-hydroxyphenyl)-3-[(4''-carboxy-3''-hydroxy-1,1'-biphenyl-4-yl)methyl]-4H-1-benzopyran-4-one [Forghieri 2009]; 7-hydroxy-2-(4'-hydroxyphenyl)-3-[(4''-hydroxy-1,1'-biphenyl-4-yl)methyl]-4H-1-benzopyran-4-one [Forghieri 2009]; 7-hydroxy-2-(4-hydroxybenzyl)-4H-chromen-4-one (10% inhibition of LMW-PTP isozymes 1 and 2,no inhibition of PTP-B1, at 0.015 mM) [Forghieri 2009]; 7-hydroxy-2-(4-hydroxyphenyl)-3-[(3',4'-dihydroxy-1,1-biphenyl-3-yl)methyl]-4H-1-benzopyran-4-one (60% inhibition of LMW-PTP isozyme 2, 25% inhibition of LMW-PTP 1, and 50% inhibition of PTP-B1, at 0.02 mM) [Forghieri 2009]; 7-hydroxy-2-(4-hydroxyphenyl)-3-[(4'-carboxy-3'-hydroxy-1,1-biphenyl-3-yl)methyl]-4H-1-benzopyran-4-one (5% inhibition of LMW-PTP isozyme 2, 10% inhibition of LMW-PTP 1, and 59% inhibition of PTP-B1, at 0.02 mM) [Forghieri 2009]; 7-hydroxy-2-(4-hydroxyphenylethyl)-3-[(1,1-biphenyl-4-yl)methyl]-4H-1-benzopyran-4-one (20% inhibition of PTP-B1 at 0.015 mM) [Forghieri 2009]; 7-hydroxy-2-(4-hydroxyphenylmethyl)-3-[(1,1'-biphenyl-4-yl)methyl]-4H-1-benzopyran-4-one (10% inhibition of PTP-B1 at 0.015 mM) [Forghieri 2009]; 7-hydroxy-2-(4-hydroxyphenylpropyl)-3-[(1,1'-biphenyl-4-yl)methyl]-4H-1-benzopyran-4-one (10% inhibition of LMW-PTP isozymes 1 and 2,no inhibition of PTP-B1, at 0.015 mM) [Forghieri 2009]; biphenyl-3,4-diol (25% inhibition of LMW-PTP isozyme 2, and 10% inhibition of LMW-PTP 1 and PTP-B1 at 0.02 mM) [Forghieri 2009]; [[4'-(2-butyl-1-benzofuran-3-yl)biphenyl-4-yl]oxy]acetic acid [Forghieri 2009]; 3-[(3-[(E)-[3-(4-carboxybenzyl)-2,4-dioxo-1,3-thiazolidin-5-ylidene]methyl]phenoxy)methyl]benzoic acid [Maccari 2009]; 3-[(4-[(Z)-[3-(4-carboxybenzyl)-2,4-dioxo-1,3-thiazolidin-5-ylidene]methyl]phenoxy)methyl]benzoic acid [Maccari 2009]; 4-([(5E)-5-[3-(benzyloxy)benzylidene]-2,4-dioxo-1,3-thiazolidin-3-yl]methyl)benzoic acid [Maccari 2009]; 4-([(5Z)-5-[4-(benzyloxy)benzylidene]-2,4-dioxo-1,3-thiazolidin-3-yl]methyl)benzoic acid [Maccari 2009]; 4-[(3-[(E)-[(2Z)-3-(4-carboxybenzyl)-4-oxo-2-(phenylimino)-1,3-thiazolidin-5-ylidene]methyl]phenoxy)methyl]benzoic acid [Maccari 2009]; 4-[(3-[(E)-[3-(4-carboxybenzyl)-2,4-dioxo-1,3-thiazolidin-5-ylidene]methyl]phenoxy)methyl]benzoic acid [Maccari 2009]; 4-[(4-[(Z)-[(2Z)-3-(4-carboxybenzyl)-4-oxo-2-(phenylimino)-1,3-thiazolidin-5-ylidene]methyl]phenoxy)methyl]benzoic acid [Maccari 2009]; 4-[(4-[(Z)-[3-(4-carboxybenzyl)-2,4-dioxo-1,3-thiazolidin-5-ylidene]methyl]phenoxy)methyl]benzoic acid [Maccari 2009]

Enzyme: EC 3.1.3.48: protein-tyrosine-phosphatase.

References:
[Eswaran 2006b] Eswaran, J.; von Kries, J.P.; Marsden, B.; Longman, E.; Debreczeni, J.E.; Ugochukwu, E.; Turnbull, A.; Lee, W.H.; Knapp, S.; Barr, A.J. Crystal structures and inhibitor identification for PTPN5, PTPRR and PTPN7: a family of human MAPK-specific protein tyrosine phosphatases (2006), Biochem. J., 395, 483-491.
[Ferreira 2006] Ferreira, C.V.; Justo, G.Z.; Souza, A.C.; Queiroz, K.C.; Zambuzzi, W.F.; Aoyama, H.; Peppelenbosch, M.P. Natural compounds as a source of protein tyrosine phosphatase inhibitors: application to the rational design of small-molecule derivatives (2006), Biochimie, 88, 1859-1873.
[Seiner 2007] Seiner, D.R.; LaButti, J.N.; Gates, K.S. Kinetics and mechanism of protein tyrosine phosphatase 1B inactivation by acrolein (2007), Chem. Res. Toxicol., 20, 1315-1320.
[Lavecchia 2006] Lavecchia, A.; Cosconati, S.; Limongelli, V.; Novellino, E. Modeling of Cdc25B dual specificity protein phosphatase inhibitors: docking of ligands and enzymatic inhibition mechanism (2006), ChemMedChem, 1, 540-550.
[Nascimento 2006] Nascimento, M.; Zhang, W.W.; Ghosh, A.; Houston, D.R.; Berghuis, A.M.; Olivier, M.; Matlashewski, G. Identification and characterization of a protein-tyrosine phosphatase in Leishmania: Involvement in virulence (2006), J. Biol. Chem., 281, 36257-36268.
[Chen 2007] Chen, Y.; Xu, Y.; Bao, Q.; Xing, Y.; Li, Z.; Lin, Z.; Stock, J.B.; Jeffrey, P.D.; Shi, Y. Structural and biochemical insights into the regulation of protein phosphatase 2A by small t antigen of SV40 (2007), Nat. Struct. Mol. Biol., 14, 527-534.
[Yu 2007] Yu, X.; Sun, J.P.; He, Y.; Guo, X.; Liu, S.; Zhou, B.; Hudmon, A.; Zhang, Z.Y. Structure, inhibitor, and regulatory mechanism of Lyp, a lymphoid-specific tyrosine phosphatase implicated in autoimmune diseases (2007), Proc. Natl. Acad. Sci. USA, 104, 19767-19772.
[Zhang 2008a] Zhang, X.Y.; Chen, V.L.; Rosen, M.S.; Blair, E.R.; Lone, A.M.; Bishop, A.C. Allele-specific inhibition of divergent protein tyrosine phosphatases with a single small molecule (2008), Bioorg. Med. Chem., 16, 8090-8097.
[Zhang 2008b] Zhang, Y.N.; Zhang, W.; Hong, D.; Shi, L.; Shen, Q.; Li, J.Y.; Li, J.; Hu, L.H. Oleanolic acid and its derivatives: new inhibitor of protein tyrosine phosphatase 1B with cellular activities (2008), Bioorg. Med. Chem., 16, 8697-8705.
[Bhattacharya 2008] Bhattacharya, S.; Labutti, J.N.; Seiner, D.R.; Gates, K.S. Oxidative inactivation of protein tyrosine phosphatase 1B by organic hydroperoxides (2008), Bioorg. Med. Chem. Lett., 18, 5856-5859.
[Kakazu 2008] Kakazu, A.; Sharma, G.; Bazan, H.E. Association of protein tyrosine phosphatases (PTPs)-1B with c-Met receptor and modulation of corneal epithelial wound healing (2008), Invest. Ophthalmol. Vis. Sci., 49, 2927-2935.
[Lawrence 2008] Lawrence, H.R.; Pireddu, R.; Chen, L.; Luo, Y.; Sung, S.S.; Szymanski, A.M.; Yip, M.L.; Guida, W.C.; Sebti, S.M.; Wu, J.; Lawrence, N.J. Inhibitors of Src homology-2 domain containing protein tyrosine phosphatase-2 (Shp2) based on oxindole scaffolds (2008), J. Med. Chem., 51, 4948-4956.
[Thuong 2008] Thuong, P.T.; Lee, C.H.; Dao, T.T.; Nguyen, P.H.; Kim, W.G.; Lee, S.J.; Oh, W.K. Triterpenoids from the leaves of Diospyros kaki (persimmon) and their inhibitory effects on protein tyrosine phosphatase 1B (2008), J. Nat. Prod., 71, 1775-1778.
[Allsup 2008] Allsup, D.; Harris, R.; Baker, P.; Cawley, J. Protein-tyrosine phosphatase activity maintains the viability of hairy cells and modulates their response to interferon-alpha (2008), Leuk. Lymphoma, 49, 2351-2358.
[Kunnumakkara 2009] Kunnumakkara, A.B.; Nair, A.S.; Sung, B.; Pandey, M.K.; Aggarwal, B.B. Boswellic acid blocks signal transducers and activators of transcription 3 signaling, proliferation, and survival of multiple myeloma via the protein tyrosine phosphatase SHP-1 (2009), Mol. Cancer Res., 7, 118-128.
[Ishino 2008] Ishino, Y.; Zhu, C.; Harris, D.L.; Joyce, N.C. Protein tyrosine phosphatase-1B (PTP1B) helps regulate EGF-induced stimulation of S-phase entry in human corneal endothelial cells (2008), Mol. Vis., 14, 61-70.
[Choi 2009] Choi, J.Y.; Na, M.; Hyun Hwang, I.; Ho Lee, S.; Young Bae, E.; Yeon Kim, B.; Seog Ahn, J. Isolation of betulinic acid, its methyl ester and guaiane sesquiterpenoids with protein tyrosine phosphatase 1B inhibitory activity from the roots of Saussurea lappa C.B.Clarke (2009), Molecules, 14, 266-272.
[Kwon 2008] Kwon, J.H.; Chang, M.J.; Seo, H.W.; Lee, J.H.; Min, B.S.; Na, M.; Kim, J.C.; Woo, M.H.; Choi, J.S.; Lee, H.K.; Bae, K. Triterpenoids and a sterol from the stem-bark of Styrax japonica and their protein tyrosine phosphatase 1B inhibitory activities (2008), Phytother. Res., 22, 1303-1306.
[Hellmuth 2008] Hellmuth, K.; Grosskopf, S.; Lum, C.T.; Wuertele, M.; Roeder, N.; von Kries, J.P.; Rosario, M.; Rademann, J.; Birchmeier, W. Specific inhibitors of the protein tyrosine phosphatase Shp2 identified by high-throughput docking (2008), Proc. Natl. Acad. Sci. USA, 105, 7275-7280.
[Zhang 2008c] Zhang, X.Y.; Bishop, A.C. Engineered inhibitor sensitivity in the WPD loop of a protein tyrosine phosphatase (2008), Biochemistry, 47, 4491-4500.
[Bustanji 2009] Bustanji, Y.; Taha, M.O.; Al-Masri, I.M.; Mohammad, M.K. Docking simulations and in vitro assay unveil potent inhibitory action of papaverine against protein tyrosine phosphatase 1B (2009), Biol. Pharm. Bull., 32, 640-645.
[Seo 2009a] Seo, C.; Sohn, J.H.; Ahn, J.S.; Yim, J.H.; Lee, H.K.; Oh, H. Protein tyrosine phosphatase 1B inhibitory effects of depsidone and pseudodepsidone metabolites from the Antarctic lichen Stereocaulon alpinum (2009), Bioorg. Med. Chem. Lett., 19, 2801-2803.
[Yoon 2009] Yoon, G.; Lee, W.; Kim, S.N.; Cheon, S.H. Inhibitory effect of chalcones and their derivatives from Glycyrrhiza inflata on protein tyrosine phosphatase 1B (2009), Bioorg. Med. Chem. Lett., 19, 5155-5157.
[Seo 2009b] Seo, C.; Sohn, J.H.; Oh, H.; Kim, B.Y.; Ahn, J.S. Isolation of the protein tyrosine phosphatase 1B inhibitory metabolite from the marine-derived fungus Cosmospora sp. SF-5060 (2009), Bioorg. Med. Chem. Lett., 19, 6095-6097.
[Qiu 2009] Qiu, W.W.; Shen, Q.; Yang, F.; Wang, B.; Zou, H.; Li, J.Y.; Li, J.; Tang, J. Synthesis and biological evaluation of heterocyclic ring-substituted maslinic acid derivatives as novel inhibitors of protein tyrosine phosphatase 1B (2009), Bioorg. Med. Chem. Lett., 19, 6618-6622.
[Forghieri 2009] Forghieri, M.; Laggner, C.; Paoli, P.; Langer, T.; Manao, G.; Camici, G.; Bondioli, L.; Prati, F.; Costantino, L. Synthesis, activity and molecular modeling of a new series of chromones as low molecular weight protein tyrosine phosphatase inhibitors (2009), Bioorg. Med. Chem., 17, 2658-2672.
[Ahn 2008] Ahn, K.S.; Sethi, G.; Sung, B.; Goel, A.; Ralhan, R.; Aggarwal, B.B. Guggulsterone, a farnesoid X receptor antagonist, inhibits constitutive and inducible STAT3 activation through induction of a protein tyrosine phosphatase SHP-1 (2008), Cancer Res., 68, 4406-4415.
[Maccari 2009] Maccari, R.; Ottana, R.; Ciurleo, R.; Paoli, P.; Manao, G.; Camici, G.; Laggner, C.; Langer, T. Structure-based optimization of benzoic acids as inhibitors of protein tyrosine phosphatase 1B and low molecular weight protein tyrosine phosphatase (2009), ChemMedChem, 4, 957-962.
[Na 2009] Na, M.; Kim, B.Y.; Osada, H.; Ahn, J.S. Inhibition of protein tyrosine phosphatase 1B by lupeol and lupenone isolated from Sorbus commixta (2009), J. Enzyme Inhib. Med. Chem., 24, 1056-1059.
[Dao 2009] Dao, T.T.; Nguyen, P.H.; Thuong, P.T.; Kang, K.W.; Na, M.; Ndinteh, D.T.; Mbafor, J.T.; Oh, W.K. Pterocarpans with inhibitory effects on protein tyrosine phosphatase 1B from Erythrina lysistemon Hutch (2009), Phytochemistry, 70, 2053-2057.
[Liu 2011] Liu, Z.; Lee, W.; Kim, S.N.; Yoon, G.; Cheon, S.H. Design, synthesis, and evaluation of bromo-retrochalcone derivatives as protein tyrosine phosphatase 1B inhibitors (2011), Bioorg. Med. Chem. Lett., 21, 3755-3758.
[He 2012] He, H.B.; Gao, L.X.; Deng, Q.F.; Ma, W.P.; Tang, C.L.; Qiu, W.W.; Tang, J.; Li, J.Y.; Li, J.; Yang, F. Synthesis and biological evaluation of 4,4-dimethyl lithocholic acid derivatives as novel inhibitors of protein tyrosine phosphatase 1B (2012), Bioorg. Med. Chem. Lett., 22, 7237-7242.
[Wang 2014] Wang, Z.; Liu, Z.; Lee, W.; Kim, S.N.; Yoon, G.; Cheon, S.H. Design, synthesis and docking study of 5-(substituted benzylidene)thiazolidine-2,4-dione derivatives as inhibitors of protein tyrosine phosphatase 1B (2014), Bioorg. Med. Chem. Lett., 24, 3337-3340.
[Uddin 2014] Uddin, M.N.; Sharma, G.; Yang, J.L.; Choi, H.S.; Lim, S.I.; Kang, K.W.; Oh, W.K. Oleanane triterpenes as protein tyrosine phosphatase 1B (PTP1B) inhibitors from Camellia japonica (2014), Phytochemistry, 103, 99-106.
[Abdjul 2018] Abdjul, D.B.; Yamazaki, H.; Kanno, S.I.; Kirikoshi, R.; Tomizawa, A.; Takahashi, O.; Maarisit, W.; Losung, F.; Rotinsulu, H.; Wewengkang, D.S.; Sumilat, D.A.; Kapojos, M.M.; Namikoshi, M. Absolute structures of wedelolide derivatives and structure-activity relationships of protein tyrosine phosphatase 1B inhibitory ent-kaurene diterpenes from aerial parts of Wedelia spp. collected in Indonesia and Japan (2018), Chem. Pharm. Bull., 66, 682-687 .
[Chen 2015] Chen, K.E.; Li, M.Y.; Chou, C.C.; Ho, M.R.; Chen, G.C.; Meng, T.C.; Wang, A.H. Substrate specificity and plasticity of FERM-containing protein tyrosine phosphatases (2015), Structure, 23, 653-664 .